Automatic matches of the figure's words to Homo sapiens gene names (unchecked): MAPK10, BAX, JUN, MAPK9, RASSF6, MAPK8

Caption: Figure 7. A model for the effect of RASSF6 on cell cycle and apoptosis in ccRCC. When RASSF6 is restored in ccRCC cells, RASSF6 activated JNK/SAPK pathway. Activated JNK/SAPK pathway then promotes apoptosis when exposed to pre-apoptotic agents and regulates p21 accumulation that leads to G1 arrest.
Paper: RASSF6 promotes p21Cip1/Waf1-dependent cell cycle arrest and apoptosis through activation of the JNK/SAPK pathway in clear cell renal cell carcinoma. Ying-Ying Liang, et al. Cell Cycle. 2014 May 1;13(9):1440-1449. PMC4050141
Pathway figure: RASSF6 promotes p21Cip1/Waf1-dependent cell cycle arrest and apoptosis through activation of the JNK/SAPK pathway in clear cell renal cell carcinoma
